# hsa-miR-4754

Organism: Homo sapiens
Source: miRTarBase
Content: experimentally tested microRNA to target interactions; genes are those of the organism named

Weak evidence from HITS-CLIP, PMID 23824327 (1):
- ENO4 (enolase 4)

Weak evidence from HITS-CLIP, PMID 27418678 (2):
- LINC01551 (long independently transcribed non-coding RNA 1551)
- SEMA3E (semaphorin 3E)

Weak evidence from PAR-CLIP, PMID 20371350 (1):
ATP6V0A2

Weak evidence from PAR-CLIP, PMID 23592263 (2):
ARMCX6 GPR157

Weak evidence from PAR-CLIP, PMID 26701625 (1):
MAP3K3

Weak evidence from PAR-CLIP, PMID 27292025 (1):
- KANSL3 (KAT8 regulatory NSL complex subunit 3)
